RHEA:22472: pantetheine kinase

Enzyme classification: EC 2.7.1.34, pantetheine kinase
Equation: (R)-pantetheine + ATP = (R)-4'-phosphopantetheine + ADP + H(+)
Left side:
- (R)-pantetheine [pantetheine]: CHEBI:16753; formula C11H22N2O4S, charge 0; SMILES CC(C)(CO)[C@@H](O)C(=O)NCCC(=O)NCCS
- ATP [ATP(4−)]: CHEBI:30616; formula C10H12N5O13P3, charge -4; SMILES Nc1ncnc2c1ncn2[C@@H]1O[C@H](COP(=O)([O-])OP(=O)([O-])OP(=O)([O-])[O-])[C@@H](O)[C@H]1O
Right side:
- (R)-4'-phosphopantetheine [D-pantetheine 4'-phosphate(2−)]: CHEBI:61723; formula C11H21N2O7PS, charge -2; SMILES CC(C)(COP(=O)([O-])[O-])[C@@H](O)C(=O)NCCC(=O)NCCS
- ADP [ADP(3−)]: CHEBI:456216; formula C10H12N5O10P2, charge -3; SMILES Nc1ncnc2c1ncn2[C@@H]1O[C@H](COP(=O)([O-])OP(=O)([O-])[O-])[C@@H](O)[C@H]1O
- H(+) [hydron]: CHEBI:15378; formula H, charge 1; SMILES [H+]
Reaction SMILES (left to right): CC(C)(CO)[C@@H](O)C(=O)NCCC(=O)NCCS.NC1=NC=NC2=C1N=CN2[C@@H]1O[C@H](COP(=O)([O-])OP(=O)([O-])OP(=O)([O-])[O-])[C@@H](O)[C@H]1O>>CC(C)(COP(=O)([O-])[O-])[C@@H](O)C(=O)NCCC(=O)NCCS.NC1=NC=NC2=C1N=CN2[C@@H]1O[C@H](COP(=O)([O-])OP(=O)([O-])[O-])[C@@H](O)[C@H]1O.[H+]
Status: approved, chemically balanced.
Gene Ontology function: GO:0050165 pantetheine kinase activity
Cross-references: MetaCyc PANTETHEINE-KINASE-RXN; KEGG R02971

Literature: PMID:13107738
